Pathway figure: Summary figure
Paper: Cell shape determines gene expression: cardiomyocyte morphotypic transcriptomes. Payam Haftbaradaran Esfahani, et al. Basic Res Cardiol. 2020;115(1):7. PMC6928094, F6
Candidate Homo sapiens genes, from OCR of the figure and alias matching: SRC, TCF20, ARL14, FLVCR1, BCR, RXRB, RXRG, RXRA

Caption: Summary figure. a Gene expressions and pathways are suppressed in both untreated AR1 and AR11 morphotypes. Important biological functions affected by the suppressed gene expressions are shown. b Important outcomes of β1-integrin-inhibited treatment (left panel), Src-inhibited treatment (middle panel), and Src-overexpressed treatment (right panel) on different morphotypes. Please note the almost identical reaction of cells in response to β1-integrin and Src kinase inhibition. Inhibition of this pathway abolishes shape-dependent gene expression, while Src kinase activation preserves this effect. These both suggest an important role of this pathway in morphotype-specific control of the mRNA transcriptome
